A compound

## Properties
  Formula: C30H50O2
  Exact mass: 442.3811
  Mol weight: 442.72

## Reactions
  beta-Amyrin + [Reduced NADPH---hemoprotein reductase] + Oxygen <=> this compound + [Oxidized NADPH---hemoprotein reductase] + H2O (R12367, EC 1.14.14.171)

This compound is 16alpha-Hydroxy-beta-amyrin.
KEGG compound C22113

## Cross-references
  PubChem: 405226305
